MAPKAPK2 (mitogen-activated protein kinase-activated protein kinase 2)
Signalling relations curated in SPIKE. Organism: Homo sapiens.

Upstream: MAPK14 activates (+) MAPKAPK2 by phosphorylation [Manke 2005, PMID 15629715] [Ben-Levy 1998, PMID 9768359]
Upstream: p38 activates (+) MAPKAPK2 by phosphorylation [Han 2002, PMID 12377770]
Downstream: MAPKAPK2 activates (+) HNRNPA0 by phosphorylation [Reinhardt 2011, PMID 21173571]
Downstream: MAPKAPK2 regulates (effect not stated) PARN by phosphorylation [Reinhardt 2011, PMID 21173571]
Downstream: MAPKAPK2 activates (+) ZFP36 by phosphorylation [Ronkina 2010, PMID 20599781]
Downstream: MAPKAPK2 activates (+) MAPK14 by physical interaction [White 2007, PMID 17395714]
Downstream: MAPKAPK2 inhibits (-) ZFP36 by phosphorylation. Inhibits its role in the inhibition of TNF by the physical interaction with the TNF mRNA [Ronkina 2010, PMID 20599781]
Downstream: MAPKAPK2 inhibits (-) CDC25A by phosphorylation [Manke 2005, PMID 15629715]
Downstream: MAPKAPK2 inhibits (-) CDC25C by phosphorylation [Manke 2005, PMID 15629715]
Downstream: MAPKAPK2 inhibits (-) CDC25B by phosphorylation [Manke 2005, PMID 15629715]
Downstream: MAPKAPK2 inhibits (-) TSC1 by phosphorylation [Wu 2007, PMID 18075516]
Downstream: MAPKAPK2 inhibits (-) TSC2 by phosphorylation [Wu 2007, PMID 18075516]
Downstream: MAPKAPK2 activates (+) HSPB1 by phosphorylation [Han 2002, PMID 12377770]
Downstream: MAPKAPK2 inhibits (-) the regulation of the regulation of TRAF6 by UBE2N by HSPB1 by mrna stability, acting on HSPB1 [Wu 2009, PMID 18950704]
Downstream: MAPKAPK2 activates (+) CREB1 by phosphorylation [Tan 1996, PMID 8887554] [Swart 2000, PMID 10679065]
Downstream: MAPKAPK2 activates (+) HSPB2 by phosphorylation [Lanneau 2008, PMID 18266962]
Interacts with: SMNDC1 (Y2H) [PMID 17145710]; HSF1 (Y2H) [PMID 17145710]; LIMK1 [PMID 16456544]; SHC1 (Y2H) [PMID 15094067]